Kinetic measurements of one enzymatic reaction
Escherichia coli: gamma-glutamyltransferase (EC 2.3.2.2), ggt (P18956). Source: gamma-Glutamyltranspeptidase from Escherichia coli K-12: purification and properties (PMID 2877974).
  - forward direction; rate law Michaelis-Menten; pH 8.73, 37 °C; Km(Reduced glutathione) 2.9e-05 M

Reaction: H2O + Reduced glutathione <-> L-Glutamate + L-Cysteinylglycine (SABIO-RK)